# D-mannose degradation (MANNCAT-PWY)

Organism: Pseudomonas aeruginosa PAO1
Source: PAMDB

## Proteins
Mannose-1-phosphate guanylyltransferase (manC, PA3551)

## Metabolites
alpha-D-mannose+6-phosphate; beta-D-fructofuranose+6-phosphate